PMS1 (PMS1 postmeiotic segregation increased 1 (S. cerevisiae))
Signalling relations curated in SPIKE. Organism: Homo sapiens.

- Member of: MUTL homologs (family); MUTL-beta (complex)
- Upstream: CREB1 activates (+) PMS1 by transcription regulation. CREB1 TF target genes [Sherman 2010, PMID 20864035]
- Interacts with: MLH1 (IP) [PMID 16189514, 19022408]